*Streptomycin Biosynthesis in Leishmania major strain Friedlin
Subsystem of OptFlux repository model iAC560, a genome-scale metabolic model of Leishmania major strain Friedlin. It holds 2 reactions and 2 genes.

1. myo-Inositol-1-phosphate synthase (MI1PSB), EC 5.5.1.4
   beta D glucose 6 phosphate → 1D myo Inositol 1 phosphate  (cytosol)
   Genes: LmjF14.1360

2. dTDPglucose 4,6-dehydratase (TDPGDH), EC 4.2.1.46
   dTDPglucose → dTDP 4 dehydro 6 deoxy D glucose + H2O  (cytosol)
   Genes: LmjF26.2230

Genes: LmjF14.1360, LmjF26.2230